Equation: oxaloacetate + H(+) = pyruvate + CO2
Left side:
- oxaloacetate [oxaloacetate(2−)]: CHEBI:16452; formula C4H2O5, charge -2; SMILES O=C([O-])CC(=O)C(=O)[O-]
- H(+) [hydron]: CHEBI:15378; formula H, charge 1; SMILES [H+]
Right side:
- pyruvate: CHEBI:15361; formula C3H3O3, charge -1; SMILES CC(=O)C(=O)[O-]
- CO2 [carbon dioxide]: CHEBI:16526; formula CO2, charge 0; SMILES O=C=O
Reaction SMILES (left to right): O=C([O-])CC(=O)C(=O)[O-].[H+]>>CC(=O)C(=O)[O-].O=C=O
Status: approved, chemically balanced.

Enzymes curated in Swiss-Prot (291 proteins, 227 organisms):
- Arabidopsis thaliana (Mouse-ear cress): NADP-ME1 (O82191; experimental; PMID:16113210); NADP-ME4 (Q9CA83; experimental; PMID:16113210); At5g16450 (Q9FFE0); At5g56260 (Q9FH13); NADP-ME2 (Q9LYG3; experimental; PMID:16113210); At3g02770 (Q9M8R9); NADP-ME3 (Q9XGZ0; experimental; PMID:16113210)
- Bacillus subtilis (strain 168): yisK (O06724; experimental; PMID:38047707); malS (O34389; experimental; PMID:16788182); ytsJ (O34962; experimental; PMID:16788182); maeA (P45868; experimental; PMID:16788182); mleA (P54572; experimental; PMID:16788182)
- Escherichia coli (strain K12): eda (P0A955; experimental; PMID:1339418, PMID:4560498); maeA (P26616); maeB (P76558)
- Geobacillus stearothermophilus (Bacillus stearothermophilus): (P16468; experimental; PMID:2644282)
- Homo sapiens (Human): ME2 (P23368; experimental; PMID:12121650, PMID:1993674); ME1 (P48163; physiological direction left-to-right; experimental; PMID:7757881); ME3 (Q16798; physiological direction left-to-right; by similarity); FAHD1 (Q6P587; experimental; PMID:25575590, PMID:30348641)
- Mus musculus (Mouse): Me1 (P06801; physiological direction left-to-right; by similarity); Me3 (Q8BMF3; physiological direction left-to-right; by similarity); Fahd1 (Q8R0F8; experimental; PMID:32068790); Me2 (Q99KE1; by similarity)
- Mycobacterium tuberculosis (strain ATCC 25618 / H37Rv): mhpE (O06334; experimental; PMID:23614353); rraA (P9WGY3); mez (P9WK25)
- Pseudomonas aeruginosa (strain ATCC 15692 / DSM 22644 / CIP 104116 / JCM 14847 / LMG 12228 / 1C / PRS 101 / PAO1): PA4872 (Q9HUU1; experimental; PMID:18081320); maeA (Q9HYD5; by sequence model); PA1772 (Q9I2W7)
- Pseudomonas putida (strain ATCC 700007 / DSM 6899 / JCM 31910 / BCRC 17059 / LMG 24140 / F1): Pput_1361 (A5W059; experimental; PMID:20843800); Pput_3656 (A5W6M0); Pput_4334 (A5W8J7; by sequence model)
- Pseudomonas straminea (Phytopseudomonas straminea): proA (Q9AQI0; experimental; PMID:2229032)
- Saccharomyces cerevisiae (strain ATCC 204508 / S288c) (Baker's yeast): MAE1 (P36013; by similarity); YER010C (P40011; experimental; PMID:24359411)
- Sphingobium sp. (strain NBRC 103272 / SYK-6): ligK (G2IQQ8; physiological direction left-to-right; experimental; PMID:12486039)
- Thermus thermophilus (strain ATCC 27634 / DSM 579 / HB8): TTHA1322 (Q5SIP7; experimental; PMID:24359411)
- Acinetobacter baylyi (strain ATCC 33305 / BD413 / ADP1): ACIAD1391 (Q6FCF4); maeA (Q6FFL8; by sequence model)
- Aeromonas hydrophila subsp. hydrophila (strain ATCC 7966 / DSM 30187 / BCRC 13018 / CCUG 14551 / JCM 1027 / KCTC 2358 / NCIMB 9240 / NCTC 8049): maeA (A0KHR8; by sequence model)
- Aeromonas salmonicida (strain A449): maeA (A4SKE9; by sequence model)
- Albidiferax ferrireducens (strain ATCC BAA-621 / DSM 15236 / T118) (Rhodoferax ferrireducens): Rfer_1955 (Q21X23)
- Alcanivorax borkumensis (strain ATCC 700651 / DSM 11573 / NCIMB 13689 / SK2): ABO_1245 (Q0VQ55)
- Aliivibrio fischeri (strain ATCC 700601 / ES114) (Vibrio fischeri): maeA (Q5E4J3; by sequence model)
- Aliivibrio fischeri (strain MJ11) (Vibrio fischeri): maeA (B5FEY5; by sequence model)
- Aliivibrio salmonicida (strain LFI1238) (Vibrio salmonicida (strain LFI1238)): maeA (B6EK11; by sequence model)
- Alkalilimnicola ehrlichii (strain ATCC BAA-1101 / DSM 17681 / MLHE-1): Mlg_1172 (Q0A9G6)
- Anas platyrhynchos (Mallard) (Anas boschas): ME1 (P28227)
- Aromatoleum aromaticum (strain DSM 19018 / LMG 30748 / EbN1) (Azoarcus sp. (strain EbN1)): AZOSEA25360 (Q5P203)
- Ascaris suum (Pig roundworm) (Ascaris lumbricoides): (P27443; by similarity)
- Azotobacter vinelandii (strain DJ / ATCC BAA-1303): Avin_20130 (C1DEN4; by sequence model); Avin_23290 (C1DHC2)
- Bacillus anthracis: BA_3368 (Q81N49)
- Bacillus cereus (strain ATCC 10987 / NRS 248): BCE_3327 (Q734S7)
- Bacillus cereus (strain ZK / E33L): BCE33L3012 (Q638R8)
- Bdellovibrio bacteriovorus (strain ATCC 15356 / DSM 50701 / NCIMB 9529 / HD100): maeA (Q6MJE4; by sequence model)
- Bos taurus (Bovine): FAHD1 (Q2HJ98; by similarity)
- Bradyrhizobium diazoefficiens (strain JCM 10833 / BCRC 13528 / IAM 13628 / NBRC 14792 / USDA 110): bll5266 (Q89JL7; by sequence model)
- Bradyrhizobium sp. (strain BTAi1 / ATCC BAA-1182): BBta_4901 (A5EL79; by sequence model)
- Bradyrhizobium sp. (strain ORS 278): BRADO3250 (A4YT21; by sequence model)
- Burkholderia mallei (strain ATCC 23344): BMA1593 (Q62J86)
- Burkholderia mallei (strain NCTC 10229): BMA10229_A3218 (A2SB35)
- Burkholderia mallei (strain NCTC 10247): BMA10247_1368 (A3MKY3)
- Burkholderia mallei (strain SAVP1): BMASAVP1_A2095 (A1V5A8)
- Burkholderia multivorans (strain ATCC 17616 / 249): Bmul_1223 (A9AHQ6)
- Burkholderia pseudomallei (strain 1106a): BURPS1106A_2531 (A3NWR9)
- Burkholderia pseudomallei (strain 1710b): BURPS1710b_2618 (Q3JQZ3)
- Burkholderia pseudomallei (strain 668): BURPS668_2477 (A3NAY8)
- Burkholderia pseudomallei (strain K96243): BPSL2194 (Q63SX7)
- Burkholderia thailandensis (strain ATCC 700388 / DSM 13276 / CCUG 48851 / CIP 106301 / E264): BTH_I1992 (Q2SX33)
- Chromobacterium violaceum (strain ATCC 12472 / DSM 30191 / JCM 1249 / CCUG 213 / NBRC 12614 / NCIMB 9131 / NCTC 9757 / MK): CV_1640 (Q7NXI6)
- Chromohalobacter israelensis (strain ATCC BAA-138 / DSM 3043 / CIP 106854 / NCIMB 13768 / 1H11) (Chromohalobacter salexigens): Csal_0251 (Q1R0Z3; by sequence model)
- Citrobacter koseri (strain ATCC BAA-895 / CDC 4225-83 / SGSC4696): maeA (A8AGN6; by sequence model)
- Columba livia (Rock dove): ME1 (P40927)
- Colwellia psychrerythraea (strain 34H / ATCC BAA-681) (Vibrio psychroerythus): maeA (Q47WB0; by sequence model)
- Corynebacterium efficiens (strain DSM 44549 / YS-314 / AJ 12310 / JCM 11189 / NBRC 100395): CE0987 (Q8FQY0)
- Corynebacterium glutamicum (strain ATCC 13032 / DSM 20300 / JCM 1318 / BCRC 11384 / CCUG 27702 / LMG 3730 / NBRC 12168 / NCIMB 10025 / NRRL B-2784 / 534): Cgl0925 (Q8NRW6)
- Corynebacterium jeikeium (strain K411): jk0900 (Q4JVU3)
- Cronobacter sakazakii (strain ATCC BAA-894) (Enterobacter sakazakii): maeA (A7MN74; by sequence model)
- Cryptococcus neoformans (strain H99 / ATCC 208821 / CBS 10515 / FGSC 9487) (Cryptococcus neoformans var. grubii serotype A): MAE102 (J9VVW8; by similarity)
- Cupriavidus necator (strain ATCC 17699 / DSM 428 / KCTC 22496 / NCIMB 10442 / H16 / Stanier 337) (Ralstonia eutropha): H16_A2230 (Q0K9J4)
- Cupriavidus pinatubonensis (strain JMP 134 / LMG 1197) (Cupriavidus necator (strain JMP 134)): Reut_A1963 (Q46ZV6)
- Cupriavidus taiwanensis (strain DSM 17343 / BCRC 17206 / CCUG 44338 / CIP 107171 / LMG 19424 / R1) (Ralstonia taiwanensis (strain LMG 19424)): RALTA_A1769 (B3R2J3)
- Dechloromonas aromatica (strain RCB): Daro_3096 (Q47BF5)
- Deinococcus radiodurans (strain ATCC 13939 / DSM 20539 / JCM 16871 / CCUG 27074 / LMG 4051 / NBRC 15346 / NCIMB 9279 / VKM B-1422 / R1): DR_0859 (Q9RW10)
- Dictyostelium discoideum (Social amoeba): malA (Q6TU48); fahd1 (Q86I22; by similarity)
- Ectopseudomonas mendocina (strain ymp) (Pseudomonas mendocina): Pmen_0689 (A4XQ41; by sequence model); Pmen_2087 (A4XU32)
- Edwardsiella ictaluri (strain 93-146): maeA (C5BCM3; by sequence model)
- Enterobacter sp. (strain 638): maeA (A4WAJ3; by sequence model)
- Erwinia tasmaniensis (strain DSM 17950 / CFBP 7177 / CIP 109463 / NCPPB 4357 / Et1/99): maeA (B2VIF2; by sequence model)
- Escherichia coli (strain 55989 / EAEC): maeA (B7L7H9; by sequence model)
- Escherichia coli (strain ATCC 8739 / DSM 1576 / NBRC 3972 / NCIMB 8545 / WDCM 00012 / Crooks): maeA (B1IRX9; by sequence model)
- Escherichia coli (strain K12 / DH10B): maeA (B1XE70; by sequence model)
- Escherichia coli (strain K12 / MC4100 / BW2952): maeA (C4ZWP8; by sequence model)
- Escherichia coli (strain SMS-3-5 / SECEC): maeA (B1LFD8; by sequence model)
- Escherichia coli (strain UTI89 / UPEC): maeA (Q1RBT9; by sequence model)
- Escherichia coli O127:H6 (strain E2348/69 / EPEC): maeA (B7URL9; by sequence model)
- Escherichia coli O139:H28 (strain E24377A / ETEC): maeA (A7ZLS1; by sequence model)
- Escherichia coli O157:H7: maeA (Q8XAS9; by sequence model)
- Escherichia coli O157:H7 (strain EC4115 / EHEC): maeA (B5Z1T9; by sequence model)
- Escherichia coli O17:K52:H18 (strain UMN026 / ExPEC): maeA (B7N4P2; by sequence model)
- Escherichia coli O1:K1 / APEC: maeA (A1AB75; by sequence model)
- Escherichia coli O45:K1 (strain S88 / ExPEC): maeA (B7MMW1; by sequence model)
- Escherichia coli O6:H1 (strain CFT073 / ATCC 700928 / UPEC): maeA (Q8FHH1; by sequence model)
- Escherichia coli O6:K15:H31 (strain 536 / UPEC): maeA (Q0THU1; by sequence model)
- Escherichia coli O7:K1 (strain IAI39 / ExPEC): maeA (B7NHU3; by sequence model)
- Escherichia coli O8 (strain IAI1): maeA (B7LZ73; by sequence model)
- Escherichia coli O81 (strain ED1a): maeA (B7MUR3; by sequence model)
- Escherichia coli O9:H4 (strain HS): maeA (A8A036; by sequence model)
- Escherichia fergusonii (strain ATCC 35469 / DSM 13698 / CCUG 18766 / IAM 14443 / JCM 21226 / LMG 7866 / NBRC 102419 / NCTC 12128 / CDC 0568-73): maeA (B7LQX1; by sequence model)
- Flaveria pringlei: MODA (P36444)
- Flaveria trinervia (Clustered yellowtops) (Oedera trinervia): MOD1 (P22178)
- Gallus gallus (Chicken): ME1 (Q92060; physiological direction left-to-right; by similarity)
- Haemophilus influenzae (strain ATCC 51907 / DSM 11121 / KW20 / Rd): maeB (P43837)
- Hahella chejuensis (strain KCTC 2396): HCH_02125 (Q2SK70)
- Halalkalibacterium halodurans (strain ATCC BAA-125 / DSM 18197 / FERM 7344 / JCM 9153 / C-125) (Bacillus halodurans): BH1938 (Q9KBI9)
- Halomonas elongata (strain ATCC 33173 / DSM 2581 / NBRC 15536 / NCIMB 2198 / 1H9): maeB (E1V8J1; curator inference)
- Halorhodospira halophila (strain DSM 244 / SL1) (Ectothiorhodospira halophila (strain DSM 244 / SL1)): Hhal_0465 (A1WU91)
- Idiomarina loihiensis (strain ATCC BAA-735 / DSM 15497 / L2-TR): maeA (Q5QWY8; by sequence model)
- Klebsiella pneumoniae subsp. pneumoniae (strain ATCC 700721 / MGH 78578): maeA (A6T9K7; by sequence model)
- Klebsiella variicola (strain 342) (Klebsiella pneumoniae): maeA (B5XX25; by sequence model)
- Laribacter hongkongensis (strain HLHK9): LHK_01472 (C1D7M1)
- Marinomonas sp. (strain MWYL1): Mmwyl1_2071 (A6VX14); Mmwyl1_2926 (A6VZF8; by sequence model)
- Mesembryanthemum crystallinum (Common ice plant) (Cryophytum crystallinum): MOD1 (P37223)
- Methylococcus capsulatus (strain ATCC 33009 / NCIMB 11132 / Bath): MCA1813 (Q607E7)
- Mycobacterium avium (strain 104): MAV_0174 (A0Q981)
- Mycobacterium bovis (strain ATCC BAA-935 / AF2122/97): BQ2027_MB3883 (P0A667)
- Mycobacterium bovis (strain BCG / Pasteur 1173P2): BCG_3916 (A1KQI8)
- Mycobacterium bovis (strain BCG / Tokyo 172 / ATCC 35737 / TMC 1019): JTY_3918 (C1AIV9)
- Mycobacterium leprae (strain Br4923): MLBr00066 (B8ZTT3)
- Mycobacterium leprae (strain TN): ML0066 (Q9CDD2)
- Mycobacterium sp. (strain JLS): Mjls_5435 (A3Q7S1)
- Mycobacterium sp. (strain KMS): Mkms_5144 (A1UNC5)
- Mycobacterium sp. (strain MCS): Mmcs_5056 (Q1B1S4)
- Mycobacterium tuberculosis (strain ATCC 25177 / H37Ra): MRA_3893 (A5U9I2)
- Mycobacterium tuberculosis (strain CDC 1551 / Oshkosh): rraA (P9WGY2); mez (P9WK24)
- Mycolicibacterium gilvum (strain PYR-GCK) (Mycobacterium gilvum (strain PYR-GCK)): Mflv_1124 (A4T3Z0)
- Mycolicibacterium paratuberculosis (strain ATCC BAA-968 / K-10) (Mycobacterium paratuberculosis): MAP_0181c (Q745I2)
- Mycolicibacterium smegmatis (strain ATCC 700084 / mc(2)155) (Mycobacterium smegmatis): rraA (A0R664)
- Mycolicibacterium vanbaalenii (strain DSM 7251 / JCM 13017 / BCRC 16820 / KCTC 9966 / NRRL B-24157 / PYR-1) (Mycobacterium vanbaalenii): Mvan_5682 (A1TGZ7)
- Neocallimastix frontalis (Rumen fungus): (P78715)
- Nocardia farcinica (strain IFM 10152): NFA_1040 (Q5Z3P5)
- Oryza sativa subsp. japonica (Rice): ME6 (P43279)
- Paraburkholderia phymatum (strain DSM 17167 / CIP 108236 / LMG 21445 / STM815) (Burkholderia phymatum): Bphy_1374 (B2JIG2)
- Paraburkholderia phytofirmans (strain DSM 17436 / LMG 22146 / PsJN) (Burkholderia phytofirmans): Bphyt_2492 (B2SXN2)
- Paraburkholderia xenovorans (strain LB400): Bxeno_B0871 (Q13Q00; by sequence model); Bxeno_A2772 (Q13X79)
- Pectobacterium atrosepticum (strain SCRI 1043 / ATCC BAA-672) (Erwinia carotovora subsp. atroseptica): maeA (Q6D3B3; by sequence model)
- Pectobacterium carotovorum subsp. carotovorum (strain PC1): maeA (C6DDS6; by sequence model)
- Phaseolus vulgaris (Kidney bean) (French bean): ME1 (P12628)
- Photobacterium profundum (strain SS9): maeA2 (Q6LHK5; by sequence model); maeA1 (Q6LQM6; by sequence model); PBPRA0549 (Q6LUQ3)
- Photorhabdus laumondii subsp. laumondii (strain DSM 15139 / CIP 105565 / TT01) (Photorhabdus luminescens subsp. laumondii): maeA (Q7N6K4; by sequence model)
- Pongo abelii (Sumatran orangutan) (Pongo pygmaeus abelii): FAHD1 (Q5RDW0; by similarity)
- Populus euphratica (Euphrates poplar): (P84539)
- Populus trichocarpa (Western balsam poplar) (Populus balsamifera subsp. trichocarpa): (P34105)
- Proteus mirabilis (strain HI4320): maeA (B4ESY2; by sequence model)
- Pseudomonas aeruginosa (strain LESB58): maeA (B7UWK9; by sequence model); PLES_52581 (B7V1T5; by sequence model); PLES_35571 (B7VBA7)
- Pseudomonas aeruginosa (strain UCBPP-PA14): PA14_64440 (Q02FE6; by sequence model); PA14_41640 (Q02KR3); maeA (Q02QW0; by sequence model)
- Pseudomonas entomophila (strain DSM 28517 / CCUG 61470 / CECT 7985 / L48): PSEEN4356 (Q1I5P3; by sequence model); PSEEN1744 (Q1ICM4)
- Pseudomonas fluorescens: (Q9S4U0)
- Pseudomonas fluorescens (strain ATCC BAA-477 / NRRL B-23932 / Pf-5): PFL_2455 (Q4KDX1; by sequence model); PFL_1871 (Q4KFJ3)
- Pseudomonas fluorescens (strain Pf0-1): Pfl01_2772 (Q3KCJ2; by sequence model); Pfl01_2052 (Q3KEL1; by sequence model); Pfl01_1772 (Q3KFE1)
- Pseudomonas fluorescens (strain SBW25): PFLU_4617 (C3K0T6); PFLU_3105 (C3KBB4; by sequence model)
- Pseudomonas paraeruginosa (strain DSM 24068 / PA7) (Pseudomonas aeruginosa (strain PA7)): maeA (A6V1V5; by sequence model); PSPA7_3534 (A6V753); PSPA7_5594 (A6VCY0; by sequence model)
- Pseudomonas putida (strain ATCC 47054 / DSM 6125 / CFBP 8728 / NCIMB 11950 / KT2440): PP_2084 (Q88L51); PP_1389 (Q88N27; by sequence model)
- Pseudomonas putida (strain GB-1): PputGB1_1595 (B0KG79); PputGB1_4424 (B0KV77; by sequence model)
- Pseudomonas putida (strain W619): PputW619_1029 (B1J195; by sequence model); PputW619_1602 (B1J596); PputW619_5152 (B1JFP4; by sequence model)
- Pseudomonas savastanoi pv. phaseolicola (strain 1448A / Race 6) (Pseudomonas syringae pv. phaseolicola (strain 1448A / Race 6)): PSPPH_2063 (Q48JZ3); maeA (Q48LC8; by sequence model); PSPPH_1328 (Q48LY6; by sequence model)
- Pseudomonas syringae pv. syringae (strain B728a): Psyr_2092 (Q4ZUN7); maeA (Q4ZW63; by sequence model); Psyr_1256 (Q4ZX15; by sequence model)
- Pseudomonas syringae pv. tomato (strain ATCC BAA-871 / DC3000): maeA (Q87Y79; by sequence model); PSPTO_2294 (Q883Q6); PSPTO_1443 (Q886Y2; by sequence model)
- Psychrobacter arcticus (strain DSM 17307 / VKM B-2377 / 273-4): maeA (Q4FRX3; by sequence model)
- Psychrobacter cryohalolentis (strain ATCC BAA-1226 / DSM 17306 / VKM B-2378 / K5): maeA (Q1QC40; by sequence model)
- Psychromonas ingrahamii (strain DSM 17664 / CCUG 51855 / 37): maeA (A1SSC6; by sequence model)
- Ralstonia nicotianae (strain ATCC BAA-1114 / GMI1000) (Ralstonia solanacearum): RSc1354 (Q8XZP1)
- Rattus norvegicus (Rat): Me1 (P13697; physiological direction left-to-right; by similarity); Fahd1 (Q6AYQ8; by similarity)
- Rhizobium meliloti (strain 1021) (Ensifer meliloti) (Sinorhizobium meliloti): tme (O30808)
- Rhodopseudomonas palustris (strain ATCC BAA-98 / CGA009): RPA3174 (Q6N509; by sequence model)
- Rhodopseudomonas palustris (strain BisA53): RPE_3438 (Q07L14; by sequence model)
- Rhodopseudomonas palustris (strain BisB18): RPC_3351 (Q211P3; by sequence model)
- Rhodopseudomonas palustris (strain BisB5): RPD_3092 (Q135C1; by sequence model)
- Rhodopseudomonas palustris (strain HaA2): RPB_2368 (Q2IXI7; by sequence model)
- Rhodopseudomonas palustris (strain TIE-1): Rpal_3584 (B3QAW1; by sequence model)
- Rhodospirillum centenum (strain ATCC 51521 / SW): RC1_2349 (B6IPN3)
- Rickettsia prowazekii (strain Madrid E): RP373 (Q9ZDF6)
- Saccharopolyspora erythraea (strain ATCC 11635 / DSM 40517 / JCM 4748 / NBRC 13426 / NCIMB 8594 / NRRL 2338): SACE_2149 (A4FBN0)
- Salmonella agona (strain SL483): maeA (B5F5W5; by sequence model)
- Salmonella arizonae (strain ATCC BAA-731 / CDC346-86 / RSK2980): maeA (A9MR05; by sequence model)
- Salmonella choleraesuis (strain SC-B67): maeA (Q57P88; by sequence model)
- Salmonella dublin (strain CT_02021853): maeA (B5FHJ6; by sequence model)
- Salmonella enteritidis PT4 (strain P125109): maeA (B5QTN6; by sequence model)
- Salmonella gallinarum (strain 287/91 / NCTC 13346): maeA (B5RAB4; by sequence model)
- Salmonella heidelberg (strain SL476): maeA (B4TII8; by sequence model)
- Salmonella newport (strain SL254): maeA (B4T5V6; by sequence model)
- Salmonella paratyphi A (strain ATCC 9150 / SARB42): maeA (Q5PHY7; by sequence model)
- Salmonella paratyphi B (strain ATCC BAA-1250 / SPB7): maeA (A9MYU8; by sequence model)
- Salmonella schwarzengrund (strain CVM19633): maeA (B4TW15; by sequence model)
- Salmonella typhi: maeA (Q8Z728; by sequence model)
- Salmonella typhimurium (strain LT2 / SGSC1412 / ATCC 700720): maeA (Q8ZPE8; by sequence model); maeB (Q9ZFV8)
- Schizosaccharomyces pombe (strain 972 / ATCC 24843) (Fission yeast): mae2 (P40375)
- Serratia proteamaculans (strain 568): maeA (A8GC31; by sequence model)
- Shewanella amazonensis (strain ATCC BAA-1098 / SB2B): maeA (A1S8W7; by sequence model)
- Shewanella baltica (strain OS155 / ATCC BAA-1091): maeA (A3D0E1; by sequence model)
- Shewanella baltica (strain OS185): maeA (A6WSH0; by sequence model)
- Shewanella baltica (strain OS195): maeA (A9L2F4; by sequence model)
- Shewanella baltica (strain OS223): maeA (B8E835; by sequence model)
- Shewanella denitrificans (strain OS217 / ATCC BAA-1090 / DSM 15013): maeA (Q12RA0; by sequence model)
- Shewanella frigidimarina (strain NCIMB 400): maeA (Q086X9; by sequence model)
- Shewanella halifaxensis (strain HAW-EB4): maeA (B0TRQ2; by sequence model)
- Shewanella loihica (strain ATCC BAA-1088 / PV-4): maeA (A3QH80; by sequence model)
- Shewanella oneidensis (strain ATCC 700550 / JCM 31522 / CIP 106686 / LMG 19005 / NCIMB 14063 / MR-1): maeA (Q8EAP2; by sequence model); SO_2567 (Q8EE23)
- Shewanella pealeana (strain ATCC 700345 / ANG-SQ1): maeA (A8H7G5; by sequence model)
- Shewanella piezotolerans (strain WP3 / JCM 13877): maeA (B8CQT6; by sequence model)
- Shewanella putrefaciens (strain CN-32 / ATCC BAA-453): maeA (A4Y3I1; by sequence model)
- Shewanella sediminis (strain HAW-EB3): maeA (A8FZ49; by sequence model)
- Shewanella sp. (strain ANA-3): maeA (A0KT69; by sequence model)
- Shewanella sp. (strain MR-4): maeA (Q0HFA9; by sequence model)
- Shewanella sp. (strain MR-7): maeA (Q0HYM7; by sequence model)
- Shewanella sp. (strain W3-18-1): maeA (A1RNF8; by sequence model)
- Shewanella woodyi (strain ATCC 51908 / MS32): maeA (B1KFN0; by sequence model)
- Shigella boydii serotype 18 (strain CDC 3083-94 / BS512): maeA (B2U1M1; by sequence model)
- Shigella boydii serotype 4 (strain Sb227): maeA (Q320R8; by sequence model)
- Shigella flexneri: maeA (Q83ML6; by sequence model)
- Shigella flexneri serotype 5b (strain 8401): maeA (Q0T457; by sequence model)
- Shigella sonnei (strain Ss046): maeA (Q3Z1M2; by sequence model)
- Sodalis glossinidius (strain morsitans): maeA (Q2NUD3; by sequence model)
- Solanum lycopersicum (Tomato) (Lycopersicon esculentum): (P37222)
- Stutzerimonas stutzeri (strain A1501) (Pseudomonas stutzeri): PST_2040 (A4VL60); PST_3733 (A4VQV5; by sequence model)
- Sus scrofa (Pig): ME1 (Q29558; physiological direction left-to-right; by similarity)
- Thermus thermophilus (strain ATCC BAA-163 / DSM 7039 / HB27): TT_C0958 (Q72J23)
- Thioalkalivibrio sulfidiphilus (strain HL-EbGR7): Tgr7_2551 (B8GM40)
- Vibrio campbellii (strain ATCC BAA-1116): maeA (A7N025; by sequence model)
- Vibrio cholerae serotype O1 (strain ATCC 39315 / El Tor Inaba N16961): VC_2366 (Q9KPK1); maeA (Q9KSR8; by sequence model)
- Vibrio cholerae serotype O1 (strain ATCC 39541 / Classical Ogawa 395 / O395): maeA (A5F1Z0; by sequence model)
- Vibrio parahaemolyticus serotype O3:K6 (strain RIMD 2210633): maeA (Q87Q92; by sequence model); VP0492 (Q87SD2)
- Vibrio vulnificus (strain CMCP6): maeA (Q8D911; by sequence model); VV1_0547 (Q8DEP0)
- Vibrio vulnificus (strain YJ016): maeA2 (Q7MJC0; by sequence model); maeA1 (Q7MLG3; by sequence model); VV0648 (Q7MNR7)
- Vitis vinifera (Grape): (P51615)
- Xanthomonas campestris pv. campestris (strain 8004): XC_1480 (Q4UWM5)
- Xanthomonas campestris pv. campestris (strain ATCC 33913 / DSM 3586 / NCPPB 528 / LMG 568 / P 25): XCC2637 (Q8P7H4)
- Xanthomonas campestris pv. campestris (strain B100): xcc-b100_1525 (B0RQZ0)
- Xanthomonas citri pv. citri (strain 306): XAC2807 (Q8PIT8)
- Xanthomonas euvesicatoria pv. vesicatoria (strain 85-10) (Xanthomonas campestris pv. vesicatoria): XCV2968 (Q3BRB4)
- Xanthomonas oryzae pv. oryzae (strain MAFF 311018): XOO1443 (Q2P5H9)
- Xanthomonas oryzae pv. oryzae (strain PXO99A): PXO_04832 (B2SSI8)
- Yersinia enterocolitica serotype O:8 / biotype 1B (strain NCTC 13174 / 8081): maeA (A1JTY5; by sequence model)
- Yersinia pestis: maeA (Q8ZG09; by sequence model)
- Yersinia pestis (strain Pestoides F): maeA (A4TKN8; by sequence model)
- Yersinia pestis bv. Antiqua (strain Antiqua): maeA (Q1C9U8; by sequence model)
- Yersinia pestis bv. Antiqua (strain Nepal516): maeA (Q1CGT4; by sequence model)
- Yersinia pseudotuberculosis serotype I (strain IP32953): maeA (Q66C80; by sequence model)
- Yersinia pseudotuberculosis serotype IB (strain PB1/+): maeA (B2JZJ5; by sequence model)
- Yersinia pseudotuberculosis serotype O:1b (strain IP 31758): maeA (A7FJK4; by sequence model)
- Yersinia pseudotuberculosis serotype O:3 (strain YPIII): maeA (B1JPZ6; by sequence model)
- Zea mays (Maize): MOD1 (P16243)

Literature: PMID:13563505, PMID:14917678, PMID:13842495, PMID:13834657, PMID:13834656, PMID:18871257, PMID:13084629, PMID:225306

Enzyme classification: EC 1.1.1.38, malate dehydrogenase (oxaloacetate-decarboxylating); EC 1.1.1.40, malate dehydrogenase (oxaloacetate-decarboxylating) (NADP(+)); EC 4.1.1.112, oxaloacetate decarboxylase
Gene Ontology function: GO:0008948 oxaloacetate decarboxylase activity
Cross-references: EcoCyc OXALODECARB-RXN; MetaCyc OXALODECARB-RXN; Reactome R-HSA-9012016.4; Reactome R-HSA-9861660.2; KEGG R00217
Rhea entry RHEA:15641.
